N6-methyladenosine methyltransferase complex
Organism: Drosophila melanogaster
Complex Portal accession: CPX-2344
Also called: m6A writer complex; M6A methyltransferase complex

Mediates N6-methyladenosine (m6A) methylation of mRNAs, a modification that plays a role in the efficiency of mRNA splicing and is required for sex determination.

Gene Ontology: mRNA (N6-adenosine)-methyltransferase activity (GO:0001734); RNA N6-methyladenosine methyltransferase complex (GO:0036396); sex differentiation (GO:0007548)

Components:
1. Hakai (E3 ubiquitin-protein ligase Hakai, UniProt M9PBE2)
2. nito (RNA-binding protein spenito, UniProt Q7KMJ6)
3. Mettl3 (N(6)-adenosine-methyltransferase MT-A70-like protein, UniProt Q9VCE6)
4. Mettl14 (N(6)-adenosine-methyltransferase non-catalytic subunit METTL14, UniProt Q9VLP7)
5. Flacc (Fl(2)d-associated complex component, UniProt Q9VWN4)
6. vir (Protein virilizer, UniProt Q9W1R5)
7. fl(2)d (Pre-mRNA-splicing regulator female-lethal(2)D, UniProt Q9Y091)

EC: 2.1.1.348
Rhea reactions: RHEA:55584
Evidence: biological system reconstruction evidence based on inference from background scientific knowledge used in manual assertion (ECO:0005547)
References: PMID 29555755, PMID 34145251, PMID 33846330